Reaction: H2O + 5,10-Methylenetetrahydrofolate + D-Alanine <-> 5,6,7,8-Tetrahydrofolate + 2-Methylserine (SABIO-RK)